# valdecoxib
Type: synthetic organic, approved drug

Targets:
1. carbonic anhydrase 12 [CA12] (inhibitor, inhibition; pKi 7.9; human; PMID 23965175)
2. COX-2 [PTGS2] (inhibitor, inhibition, selective; pIC50 8.3; human; PMID 10715145)